MNXR103765: Alcohol Dehydrogenase

Reaction: NADH + H(+) + 20-oxo-leukotriene B4 = 20-hydroxy-leukotriene B4 + NAD(+)
Mass and charge balanced.
Compounds:
- NADH (MNXM10; chebi:57945), C21H27N7O14P2, charge -2, SMILES NC(=O)C1=CN([C@@H]2O[C@H](COP(=O)([O-])OP(=O)([O-])OC[C@H]3O[C@@H](N4C=NC5=C4N=CN=C5N)[C@H](O)[C@@H]3O)[C@@H](O)[C@H]2O)C=CC1
- H(+) (MNXM1; mnx:PROTON), H, charge 1, SMILES [H+]
- 20-oxo-leukotriene B4 (MNXM734719; biggM:CE2053), C20H29O5, charge -1, SMILES O=CCCCC/C=C\C[C@@H](O)C=CC=CC=C[C@@H](O)CCCC(=O)[O-]
- 20-hydroxy-leukotriene B4 (MNXM727151; chebi:57460), C20H31O5, charge -1, SMILES O=C([O-])CCC[C@H](O)/C=C\C=C\C=C\[C@H](O)C/C=C\CCCCCO
- NAD(+) (MNXM8; chebi:57540), C21H26N7O14P2, charge -1, SMILES NC(=O)C1=CC=C[N+]([C@@H]2O[C@H](COP(=O)([O-])OP(=O)([O-])OC[C@H]3O[C@@H](N4C=NC5=C4N=CN=C5N)[C@H](O)[C@@H]3O)[C@@H](O)[C@H]2O)=C1

The same reaction in each source database:
- BiGG HMR_1129 (Alcohol Dehydrogenase): H+ + Nicotinamide adenine dinucleotide - reduced + 20-oxo-leukotriene B4 = Nicotinamide adenine dinucleotide + W-hydroxyl leukotriene B4
- BiGG RE3011M (Alcohol Dehydrogenase): H+ + Nicotinamide adenine dinucleotide - reduced + 20-oxo-leukotriene B4 = Nicotinamide adenine dinucleotide + W-hydroxyl leukotriene B4
- BiGG RE3011R (Alcohol Dehydrogenase): H+ + Nicotinamide adenine dinucleotide - reduced + 20-oxo-leukotriene B4 = Nicotinamide adenine dinucleotide + W-hydroxyl leukotriene B4
- VMH HMR_1129: Nicotinamide adenine dinucleotide + w-hydroxyl leukotriene B4 => h + Nicotinamide adenine dinucleotide - reduced + 20-oxo-leukotriene B4
- VMH RE3011M: Nicotinamide adenine dinucleotide + w-hydroxyl leukotriene B4 => h + Nicotinamide adenine dinucleotide - reduced + 20-oxo-leukotriene B4
- VMH RE3011R: Nicotinamide adenine dinucleotide + w-hydroxyl leukotriene B4 => h + Nicotinamide adenine dinucleotide - reduced + 20-oxo-leukotriene B4
